Postsynaptic regulation of the SUMO pathway
Sumoylation in Synaptic Function and Dysfunction. Lenka Schorova, et al. Front Synaptic Neurosci. 2016;8:9. PMC4848311, F3

Postsynaptic regulation of the SUMO pathway. The diffusion of Ubc9, the sole conjugating enzyme of the SUMO system is regulated by synaptic activity. Neuronal activation increases the residency time of the SUMO-conjugationg enzyme Ubc9 at the post-synapse. This synaptic regulation is independent of NMDAR activation but involves an mGlu5R-dependent signaling pathway that leads to PKC activation. The effect of this activity-dependent PKC phosphorylation is the increased anchoring of Ubc9 to synaptic phosphorylated protein substrates, which ultimately enhances sumoylation at synapses. Activation of mGlu5R therefore promotes a transient diffusional trapping of Ubc9 in activated spines via a PKC-dependent pathway, which in turn contributes in the regulation of neuronal excitability.

Possible Homo sapiens genes, matched automatically to the figure's text: SUMO1, PLCD4, PLCG2, PRKCA, PLCB3, PRKCE, PRKCB, PRKD3, PRKCD, PRKCQ, PRKCG, PLCG1, PRKCI, PLCB2, PLCB1, PLCZ1, GRM5, PLCD1, PLCE1, PLCB4, UBE2I, PRKCZ, PRKCH, PLCD3
